Pathway figure: Inhibition of DDR1-BCR signaling by nilotinib
Paper: DDR1 inhibition as a new therapeutic strategy for colorectal cancer. Audrey Sirvent, et al. Mol Cell Oncol. 2018;5(4):e1465882. PMC6149912, Figure 1
Automatic matches of the figure's words to Homo sapiens gene names (unchecked): LGR5, FOS, CD44, MYC, DDR1, BCR, CCND1, JUN, CTNNB1

Caption: Inhibition of DDR1-BCR signaling by nilotinib. Collagens from the extracellular matrix (ECM) microenvironment of colorectal cancer (CRC) cells induce the kinase activity of DDR1 (Discoïdin Domain Receptor tyrosine kinase 1), which phosphorylates its substrate BCR (Breakpoint Cluster Region) on the tyrosine 177 (Y177), subsequently disrupting BCR/β-catenin interaction. This signaling cascade results in an increased β-catenin/TCF (T-Cell Factor) nuclear activity leading to the expression of critical target genes (including MYC, JUN, FOSL1, CD44, LGR5, CCND1) necessary for cell invasion and metastatic development (left panel). Inhibition of DDR1 kinase activity with nilotinib decreases CRC cell invasion and metastasis by reducing this β-catenin pathway (right panel).
